An enzyme

## Reaction
- ATP + L-leucine + tRNALeu = AMP + diphosphate + L-leucyl-tRNALeu

## Reactions in KEGG
- ATP + L-Leucine + tRNA(Leu) <=> AMP + Diphosphate + L-Leucyl-tRNA (R03657)

## Substrates
- ATP; L-leucine; tRNA(Leu)

## Products
- AMP; diphosphate; L-leucyl-tRNA(Leu)

## Pathways
- Aminoacyl-tRNA biosynthesis (map00970)

The enzyme described above: leucine---tRNA ligase
EC 6.1.1.4
Class: Ligases > Forming carbon-oxygen bonds > Ligases forming aminoacyl-tRNA and related compounds
Systematic name: L-leucine:tRNALeu ligase (AMP-forming)
Also called: leucyl-tRNA synthetase; leucyl-transfer ribonucleate synthetase; leucyl-transfer RNA synthetase; leucyl-transfer ribonucleic acid synthetase; leucine-tRNA synthetase; leucine translase

## Orthologs
- leucyl-tRNA synthetase (LARS, leuS, K01869): human LARS2, LARS1; budding yeast NAM2, CDC60; Arabidopsis AT1G09620, EMB2369; E. coli leuS

## History
- EC 6.1.1.4 created 1961
